Operon: exuT
Organism: Escherichia coli K-12 MG1655
Source: RegulonDB 14.5
Location: 3245224-3246522, forward strand
Promoter sequences: the transcription start is the capital letter

Genes in order:
1. exuT (b3093): hexuronate transporter

Transcription units:
- exuT, from promoter exuTp1, start -181 from exuT, sequence atgacaagttatctttctgccgtcgcaaatcataagtcgacggaatgcaaattgccgattCattcatttgttagatgaatc; activated by DpiA-phosphorylated. Unrated evidence.
- exuT, from promoter exuTp2, start -222 from exuT, sequence atattcccacatttgtgatggctctcaccttttaaagttgtatgacaagttatctttctgCcgtcgcaaatcataagtcga; activated by CRP-cyclic-AMP, DpiA-phosphorylated; repressed by ExuR. Weak evidence, PMID 6282811, 6309752, 783117, 6357945.
